MNXR101348: Malate:sulfite antiport, mitochondrial

Reaction: (S)-malate [side 1] + sulfite [side 2] = (S)-malate [side 2] + sulfite [side 1]
Mass and charge balanced. Transport between compartments.
Compounds:
- (S)-malate (MNXM1107192; chebi:15589), C4H4O5, charge -2, SMILES O=C([O-])C[C@H](O)C(=O)[O-]
- sulfite (MNXM726339; chebi:17359), O3S, charge -2, SMILES O=S([O-])[O-]

The same reaction in each source database:
- BiGG MALSO3tm (Malate:sulfite antiport, mitochondrial): Sulfite [cytosol] + L-Malate [mitochondrion] = L-Malate [cytosol] + Sulfite [mitochondrion]
- VMH MALSO3tm: Sulfite [mitochondrion] + L-malate [cytosol] => Sulfite [cytosol] + L-malate [mitochondrion]
